Automatic matches of the figure's words to Homo sapiens gene names (unchecked): MTOR, AXL, ADCYAP1, RET, CTBP1, GNAS, LRP10, CCNE1, ACRBP, MDM2

Caption: Schematic chart of drug sensitivity‐related genes in the current study with proposed interaction or regulatory pathway in ccRCC. Solid lines represent reported interaction. Dashed lines represent proposed interaction. Arrows indicate stimulatory and T‐shapes indicate inhibitory
Paper: Comprehensive analysis of copy number variance and sensitivity to common targeted therapy in clear cell renal cell carcinoma: In silico analysis with in vitro validation. Yuqing Li, et al. Cancer Med. 2020 Aug;9(16):6020-6029. PMC7433817, F6
Pathway figure: Schematic chart of drug sensitivity‐related genes in the current study with proposed interaction or regulatory pathway in ccRCC
